Category: Flagellar centriole
Organism: Homo sapiens
Source: HPA subcellular, additional location

Members (3):
LANCL1, RANGAP1, STAT4